Relations of Homo sapiens CD320 in Comparative Toxicogenomics Database, through Pathway Commons

CD320 is affected by Copper [PMID 20971185]; acrylamide [PMID 32763439]; all-trans-retinoic acid [PMID 33167477]; amiodarone [PMID 19774075]; arsenite(3-) [PMID 23974009]; benzo[a]pyrene [PMID 22228805, 32234424]; bisphenol A [PMID 25047013, 26063408, 30816183, 32145629, 32528016, 34947998]; coumestrol [PMID 19167446]; cyclosporin A [PMID 25562108]; doxorubicin [PMID 29803840]; ethyl methanesulfonate [PMID 23649840]; methyl methanesulfonate [PMID 23649840]; sodium arsenite [PMID 34032870]; sunitinib [PMID 31533062]; tert-butyl hydroperoxide [PMID 15336504]; valproic acid [PMID 23179753].